MNXR194195: reaction in the MetaNetX namespace

Reaction: holo-[ACP] (MNXM1091285) + 2,3,6,8,9-pentahydroxy-1-oxo-3-(2-oxopropyl)-1,2,3,4-tetrahydroanthracene-2-carboxylate (MNXM1114831) = 2,3,6,8,9-pentahydroxy-1-oxo-3-(2-oxopropyl)-1,2,3,4-tetrahydroanthracene-2-carboxyl-[ACP] (MNXM1134997) + H2O (WATER)
Not balanced or not checked.
Compounds:
- holo-[ACP] (MNXM1091285; rheaG:9685)
- 2,3,6,8,9-pentahydroxy-1-oxo-3-(2-oxopropyl)-1,2,3,4-tetrahydroanthracene-2-carboxylate (MNXM1114831; chebi:149683), C18H15O9, charge -1, SMILES CC(=O)CC1(O)CC2=CC3=C(C(O)=CC(O)=C3)C(O)=C2C(=O)C1(O)C(=O)[O-]
- 2,3,6,8,9-pentahydroxy-1-oxo-3-(2-oxopropyl)-1,2,3,4-tetrahydroanthracene-2-carboxyl-[ACP] (MNXM1134997; rheaG:16517)
- H2O (WATER; mnx:WATER), H2O, charge 0, SMILES [H]O[H]

The same reaction in each source database:
- Rhea 64080: 2,3,6,8,9-pentahydroxy-1-oxo-3-(2-oxopropyl)-1,2,3,4-tetrahydroanthracene-2-carboxyl-[ACP] + H2O = 2,3,6,8,9-pentahydroxy-1-oxo-3-(2-oxopropyl)-1,2,3,4-tetrahydroanthracene-2-carboxylate + holo-[ACP] + H(+)
